Butanoate metabolism in Burkholderia mallei (strain ATCC 23344)

Class: Lipid metabolism

Member: D-(-)-3-hydroxybutyrate oligomer hydrolase, gene BMA2028, UniProt Q62I60, EC 3.1.1.22
  (3R)-hydroxybutanoate dimer + H2O = 2 (R)-3-hydroxybutanoate + H(+) [RHEA:10172]
  Location: Secreted
  Evidence for the pathway: by sequence model
